Collagenases (cpd26747) in ModelSEED biochemistry

Synonyms: a collagenase

MetaCyc Collagenases

Consumed in:
- Collagenases <=> Peptides + Procollagenases (rxn22059, EC 3.4.24.80)
- H2O + Collagenases <=> Procollagenases + Peptides-holder (rxn41742, EC 3.4.24.80)